Chorismate biosynthesis in Francisella philomiragia subsp. philomiragia (strain ATCC 25017 / CCUG 19701 / FSC 153 / O#319-036)

Class: Metabolic intermediate biosynthesis

Sub-pathway: chorismate from D-erythrose 4-phosphate and phosphoenolpyruvate
Step 3 of 7: 3-dehydroquinate dehydratase, gene aroQ (Fphi_0275), UniProt B0TZ52, EC 4.2.1.10
  3-dehydroquinate = 3-dehydroshikimate + H2O [RHEA:21096]
  Function: Catalyzes a trans-dehydration via an enolate intermediate.
  Evidence for the pathway: by sequence model
Step 5 of 7: Shikimate kinase, gene aroK (Fphi_0005), UniProt B0TXQ6, EC 2.7.1.71
  shikimate + ATP = 3-phosphoshikimate + ADP + H(+) [RHEA:13121]
  Cofactors: Mg(2+)
  Location: Cytoplasm
  Function: Catalyzes the specific phosphorylation of the 3-hydroxyl group of shikimic acid using ATP as a cosubstrate.
  Evidence for the pathway: by sequence model
